manf (ZFIN:ZDB-GENE-060929-640)
GO-CAM causal activity model. Organism: Danio rerio.

Annotated activities:
- manf acts causally upstream of or within dopaminergic neuron differentiation [PMID 22898306]